MNXR180977: D-arabinose 1-dehydrogenase [NAD(P)]

Reaction: beta-D-arabinopyranose (MNXM1369504) + NADP(+) (MNXM5) = H(+) (MNXM1) + NADPH (MNXM738702) + D-arabinono-1,4-lactone (MNXM778)
Mass and charge balanced.
Compounds:
- beta-D-arabinopyranose (MNXM1369504; chebi:46996), C5H10O5, charge 0, SMILES O[C@H]1[C@H](O)[C@H](O)OC[C@H]1O
- NADP(+) (MNXM5; chebi:58349), C21H25N7O17P3, charge -3, SMILES NC(=O)C1=CC=C[N+]([C@@H]2O[C@H](COP(=O)([O-])OP(=O)([O-])OC[C@H]3O[C@@H](N4C=NC5=C4N=CN=C5N)[C@H](OP(=O)([O-])[O-])[C@@H]3O)[C@@H](O)[C@H]2O)=C1
- H(+) (MNXM1; mnx:PROTON), H, charge 1, SMILES [H+]
- NADPH (MNXM738702; chebi:57783), C21H26N7O17P3, charge -4, SMILES NC(=O)C1=CN([C@@H]2O[C@H](COP(=O)([O-])OP(=O)([O-])OC[C@H]3O[C@@H](N4C=NC5=C4N=CN=C5N)[C@H](OP(=O)([O-])[O-])[C@@H]3O)[C@@H](O)[C@H]2O)C=CC1
- D-arabinono-1,4-lactone (MNXM778; chebi:16292), C5H8O5, charge 0, SMILES O=C1O[C@H](CO)[C@@H](O)[C@@H]1O
EC numbers: 1.1.1.117 (D-arabinose 1-dehydrogenase [NAD(P)(+)])

The same reaction in each source database:
- ModelSEED rxn35589 (D-arabinose 1-dehydrogenase [NAD(P)]; 1.1.1.117-RXN.c.metaexp.CPD-12049_NADP_NADPH; D-arabinose 1-dehydrogenase [NAD(P)+]; D-arabinose:NAD(P)+ 1-oxidoreductase): NADP + beta-D-arabinopyranose = NADPH + H+ + D-Arabinono-1,4-lactone
